Organism: Homo sapiens
Source: CollecTRI2
Regulator class: transcription cofactor
Content: signed links from curated resources and from text mining of abstracts (ExTRI2); counts in brackets are statements of an increase or a decrease

Repressed targets (4):
- EOMES (eomesodermin): ExTRI2; PMID 27037025
- ACO1 (aconitase 1): ExTRI2; PMID 35121990
- CDKN1A (cyclin dependent kinase inhibitor 1A): ExTRI2; PMID 27037025
- SLC25A37 (solute carrier family 25 member 37): ExTRI2; PMID 35121990

Targets with no sign in the literature, given a negative sign by the database's default rules (1):
- IGFBP5 (insulin like growth factor binding protein 5): ExTRI2; PMID 21233283

Regulator: CNOT6 (CCR4-NOT transcription complex subunit 6)
